Polyamine metabolism and cancer: treatments, challenges and opportunities
Polyamine metabolism and cancer: treatments, challenges and opportunities. Robert A. Casero, et al. Nat Rev Cancer. 2018 Nov;18(11):681-695. PMC6487480, F4

mTOR complex 1 (mTORC1) stabilizes pro-S-adenosylmethionine (AdoMet) decarboxylase (pro-AdoMetDC), leading to increased AdoMetDC and increased polyamine biosynthesis in prostate cancer. PTEN is a tumour suppressor that is frequently mutated or lost in prostate cancer. The loss of PTEN function results in aberrant response to growth factor (GF) stimuli through the PI3K signalling pathway, thus activating mTORC1. Mechanistically, activated mTORC1 indirectly blocks the proteasomal degradation of pro-AdoMetDC and leads to phosphorylation of the proenzyme at S298 (indicated by dotted arrow), thus stabilizing it further. The proenzyme then self-processes to the pyruvate-containing and active holoenzyme, thus facilitating the increased polyamine production necessary for neoplastic growth. dcAdoMet, decarboxylated S-adenosylmethionine; MLST8, mammalian lethal with SEC13 protein 8; RAPTOR, regulatory-associated protein of mTOR.Figure adapted from REF., Springer Nature Limited.

Candidate Homo sapiens genes, from OCR of the figure and alias matching: PIK3CA, PIK3CB, PIK3CD, PIK3CG, PIK3R3, PIK3R4, PIK3R5, PIK3R6, PIK3R1, PIK3R2, AMD1, MTOR, RPTOR, MLST8
